Reaction: n CDP-glycerol + 4-O-[(2R)-1-Glycerophospho]-N-acetyl-beta-D-mannosaminyl-(1->4)-N-acetyl-alpha-D-glucosaminyl-diphospho-ditrans,octacis-undecaprenol <=> n CMP + PolyGroP-WTA
KEGG reaction R12861

Equation
n CDP-glycerol + 4-O-[(2R)-1-Glycerophospho]-N-acetyl-beta-D-mannosaminyl-(1->4)-N-acetyl-alpha-D-glucosaminyl-diphospho-ditrans,octacis-undecaprenol <=> n CMP + PolyGroP-WTA

Compounds
- CMP (C00055, C9H14N3O8P)
- CDP-glycerol (C00513, C12H21N3O13P2)

Pathways
- Teichoic acid biosynthesis (map00552)

Enzymes
- teichoic acid poly(glycerol phosphate) polymerase (EC 2.7.8.12)

Orthologs
- CDP-glycerol glycerophosphotransferase (tagF, K09809)

Comment
- Same as: R12806
